Pathway figure: Effect of vitamin D3 and thyroid hormones on the capillaroscopy-confirmed microangiopathy in pediatric patients with a suspicion of systemic connective tissue disease-a single-center experience with Raynaud phenomenon
Paper: The effect of vitamin D3 and thyroid hormones on the capillaroscopy-confirmed microangiopathy in pediatric patients with a suspicion of systemic connective tissue disease-a single-center experience with Raynaud phenomenon. Katarzyna Kapten, et al. Rheumatol Int. 2021;41(8):1485-1493. PMC8207495, F1
Automatic matches of the figure's words to Homo sapiens gene names (unchecked): ARHGEF12, NOS1, NOS2, NOS3, EDNRB, EDN1, ECE1, EDNRA, GNAQ, GNA11, GNA14, GNA15

Caption: Pathomechanism of vasoconstriction in patients with Raynaud phenomenon. The figure illustrates Endothelin-1 (ET-1) receptors in vascular smooth muscle and their interactions with nitric acid (NO). ET-1 is produced from big-ET-1 catabolized by the ET-converting enzyme (ECE) expressed in endothelial cells. ET-1 binds to ETA and ETB receptors, both of which share the same G-protein (Gq) signaling pathway. Activation of either receptor leads to processing the molecule phosphatidylinositol 4,5-bisphosphate (PIP) into inositol trisphosphate (IP3) on vascular smooth muscle facilitating the muscle contraction. ETB receptors are expressed on both endothelial cells and smooth muscle, mediating vasoconstriction. Binding ET-1 to endothelial ETB receptors stimulates the activation of nitric oxide synthase (NOS) that converts l-arginine (l-arg) to nitric oxide (NO), which diffuses into the vascular smooth muscle cells to activate formation of cyclic guanosine monophosphate (cGMP), which signals smooth muscle relaxation and leads to vasodilation
